# heme exporter protein B
KEGG ortholog K02194
Symbol: ccmB

Pathways
- ABC transporters (map02010)

Functional classification
- KEGG Orthology (KO) > Brite Hierarchies > Protein families: signaling and cellular processes > Transporters
- Transporters > ABC transporters, prokaryotic type > ABC-2 type and other transporters > Heme transporter

Genes in model organisms
- Escherichia coli K-12 MG1655: ccmB
- Pseudomonas aeruginosa PAO1: ccmB

Cross-references
- COG: COG2386
- GO: 0015232
- TC: 3.A.1.107

References
- Thony-Meyer L et al. Escherichia coli genes required for cytochrome c maturation. J Bacteriol 177:4321-6 (1995) PMID:7635817
